MNXR198926: 1,4-dihydroxy-2-naphthoate octaprenyltransferase

Reaction: diphosphate (MNXM11) + CO2 (MNXM13) + 2-Demethylmenaquinone 6 (MNXM6065) = all-trans-octaprenyl diphosphate (MNXM1372305) + 1,4-dihydroxy-2-naphthoate (MNXM552)
Not balanced or not checked.
Compounds:
- diphosphate (MNXM11; chebi:33019), HO7P2, charge -3, SMILES [H]OP(=O)([O-])OP(=O)([O-])[O-]
- CO2 (MNXM13; chebi:16526), CO2, charge 0, SMILES O=C=O
- 2-Demethylmenaquinone 6 (MNXM6065; biggM:2dmmq6)
- all-trans-octaprenyl diphosphate (MNXM1372305; chebi:57711), C40H65O7P2, charge -3, SMILES CC(C)=CCC/C(C)=C/CC/C(C)=C/CC/C(C)=C/CC/C(C)=C/CC/C(C)=C/CC/C(C)=C/CC/C(C)=C/COP(=O)([O-])OP(=O)([O-])[O-]
- 1,4-dihydroxy-2-naphthoate (MNXM552; chebi:11173), C11H7O4, charge -1, SMILES O=C([O-])C1=C(O)C2=C(C=CC=C2)C(O)=C1

The same reaction in each source database:
- ModelSEED rxn10846 (1,4-dihydroxy-2-naphthoate octaprenyltransferase; 1-4-dihydroxy-2-naphthoateoctaprenyltransferase; DHNAOT2): 1-4-Dihydroxy-2-naphthoate + Farnesylfarnesylgeraniol = CO2 + PPi + H+ + 2-Demethylmenaquinone6
